Immunotherapy for HER2-Positive Breast Cancer: Clinical Evidence and Future Perspectives
Immunotherapy for HER2-Positive Breast Cancer: Clinical Evidence and Future Perspectives. Elisa Agostinetto, et al. Cancers (Basel). 2022 May;14(9):2136. PMC9105460, F1

Simplified representation of immunotherapeutic strategies in HER2-positive breast cancer (A). Monoclonal antibodies (e.g., trastuzumab, pertuzumab) and antibody–drug conjugates (ADCs) (e.g., T-DM1, T-DXd, SYD985) exert both a direct anti-tumor effect, by blocking and modulating the HER2 signaling, but also an indirect effect, by activating the immune system through the so-called antibody-dependent cellular cytotoxicity (ADCC) (B). ADCC consists of the cellular lysis of tumor cells induced by immune effectors via an antibody targeting action that involves the FcR signaling. In other words, antibodies can recognize and bind to antigens expressed on the surface of tumor cells and create a “bridge” between the tumor cell and the immune effector cells expressing Fc-gamma receptors. The immune cell activated via the FcR signaling releases lytic enzymes (i.e., granzyme B, perforin) able to induce the apoptosis of the tumor cell. ADCs are composed of an anti-HER2 monoclonal antibody, bound via a linker (cleavable or not) to a cytotoxic agent. Hence, their anti-tumor properties consist not only in the blockade of the HER2 signaling pathway and ADCC induction, but also in the internalization of the cytotoxic agent by HER2 expressing cells, with a consequent more potent cytotoxic effect within tumor cells and less toxicity on healthy tissue. (C) reports a simplified representation of the therapeutic vaccines under development for patients with HER2-positive breast cancer (protein-based, cell-based, gene-based, and viral vector-based vaccines).

Candidate Homo sapiens genes, from OCR of the figure and alias matching: APC, CTLA4, CD28, HLA-E, RET
